Regulated entity: NCAM1
Type: protein
Organism: Homo sapiens
Identifier: P13591
Protein name: Neural cell adhesion molecule 1

Curated causal relations that act on it:
GDNF (Glial cell line-derived neurotrophic factor) up-regulates the activity of NCAM1 by binding.
  Evidence (PMID 15212950; Rattus norvegicus, neural stem cell): Recently, NCAM was identified as an alternative receptor for GDNF. These new results may explain the findings that, in several regions, the GDNF receptor (GFRa1) is highly expressed, while RET is undetectable.

LEF1 (Lymphoid enhancer-binding factor 1) up-regulates the activity of NCAM1 by transcriptional regulation (indirect).
  Evidence (PMID 11696550; Mus musculus, mesenchymal stromal cell): Consistent with our observation that expression of exogenous LEF-1 causes transactivation of the N-CAM promoter, a recent study demonstrated that noggin-dependent induction of LEF-1 coincidentally increased N-CAM expression (50). Ectopic noggin added to skin cultures up-regulates LEF-1 expression and stimulates hair induction. Based on promoter assays and EMSAs, our results further support the notion that N-CAM is a direct target of LEF-1.

ALX4 (Homeobox protein aristaless-like 4) represses the expression of NCAM1 by transcriptional regulation (indirect).
  Evidence (PMID 11696550; Mus musculus, mesenchymal stromal cell): Alx4 Overexpression Represses Endogenous N-CAM Expression